Mechanism of action of soy peptides in HepG2 cells
Three Peptides from Soy Glycinin Modulate Glucose Metabolism in Human Hepatic HepG2 Cells. Carmen Lammi, et al. Int J Mol Sci. 2015 Nov;16(11):27362-27370. PMC4661887, Figure 4

Potential mechanism of action of soy peptides in HepG2 cells. Upon cell penetration, they act as competitive inhibitors of 3-hydroxy-3-methylglutaryl CoA reductase (HMGCoAR) leading to an intracellular cholesterol synthesis reduction. The consequence is the activation of the transcription factor sterol regulatory element-binding proteins (SREBP) 2, which leads to low density lipoprotein receptor (LDLR) and HMGCoAR genes transcription, with subsequent increase of LDLR and HMGCoAR protein levels and LDLR localization in plasma membrane (a); In parallel, soy peptides reduce cholesterol production also by activation of the monophosphate-activated protein kinase (AMPK) pathway through an increase of phosphorylation at Thr-172, which in turn inactivates its target substrate HMGCoAR through phosphorylation at serine-872 and produces an increase of the activity of glucose transporters (b); IAVPGEVA, IAVPTGVA and LPYP enhance Akt activation, through an increase of phosphorylation at Ser473, which in turn inactivates glycogen synthase kinase 3 αβ (GSK3αβ), a kinase that contributes to proteasomal degradation of SREBP2 [,,]. Moreover, GSK3αβ, inactivated by Akt phosphorylation at Ser21/9, does not inhibit glycogen synthase (its substrate) that can convert the increased up-taken glucose in intracellular glycogen (c); Finally, extracellular-signal-regulated kinases (ERK) 1/2 pathway activation [] could lead to stabilization of mRNA levels of LDLR contributing to increase LDLR protein levels in plasma membrane (d). Thus, the distinct modulation of four pathways leads to an increased LDLR activity, which can bind and carry extracellular LDL in HepG2 cells with final hypocholesterolemic effects. Moreover, Akt and AMPK pathway activations are correlated with glucose metabolism modulation, which leads to an increase of glucose-uptake by human hepatic cells.

Text mining of the figure suggests these Homo sapiens genes: RICTOR, LDLR, MTOR
